# Pcdh17
Organism: Mus musculus

Ligands in cell-cell communication lists:
1. Zp3 (Zona pellucida sperm-binding protein 3): listed by NicheNet v1; predicted